MNXR176321: NAD-dependent GDP-N-acetylglucosamine 4.6-dehydratase

Reaction: NADH + GDP-2-acetamido-2,6-dideoxy-alpha-D-xylo-hexos-4-ulose + H2O = GDP-N-acetyl-D-glucosamine + NAD(+)
Not balanced or not checked.

The same reaction in each source database:
- ModelSEED rxn22643 (NAD-dependent GDP-N-acetylglucosamine 4.6-dehydratase; RXN-12233.c): NAD + H+ + GDP-N-acetyl-D-glucosamine = H2O + NADH + GDP-2-acetamido-2,6-dideoxy-alpha-D-xylo-hexos-4-ulose
